M_trehalose_mycolate___2_cyclopropanated_rings (cpd16252) in ModelSEED biochemistry

formula C90H172O13, charge 0, mass 1460.0

Synonyms: M_trehalose_mycolate__2_cyclopropanated_rings

Formed in:
- M_trehalose_mycolate_phosphate_2_cyclopropanated_rings <=> Phosphate + M_trehalose_mycolate___2_cyclopropanated_rings (rxn11369)
Consumed in:
- H2O + M_trehalose_mycolate___2_cyclopropanated_rings + M_trehalose_methoxy_mycolate__2_cyclopropanated_rings <=> TRHL + trehalose dimycolate (alpha mycolate+methoxymycolate) (rxn11374)
- M_trehalose_mycolate___2_cyclopropanated_rings + M_trehalose_methoxy_mycolate__1_cyclopropanated_ring <=> TRHL + trehalose dimycolate (alpha mycolate+methoxymycolate) (rxn11375)
- M_trehalose_mycolate___2_cyclopropanated_rings + M_trehalose_keto_mycolate__1_cyclopropanated_rings <=> TRHL + trehalose dimycolate (alpha mycolate+ketomycolate) (rxn11376)
- M_trehalose_mycolate___2_cyclopropanated_rings + M_trehalose_keto_mycolate__2_cyclopropanated_rings <=> TRHL + trehalose dimycolate (alpha mycolate+methoxymycolate) (rxn11377)